# blr3394 regulon

Organism: Bradyrhizobium sp. BTAi1
Source: RegPrecise 3
Regulator type: Transcription factor
Size: 6 genes in 1 operons
Method: comparative genomics reconstruction; positions are relative to the first gene's start codon

Regulated operons:
- blr3389-blr3390-blr3391-COG0673-COG3828-blr3394. Site: TTTTAGTTGCGCACCTCAAT at -69 (score 6.8). Genes: blr3389 (BBta_3985): Sugar ABC transporter, substrate-binding protein; blr3390 (BBta_3986): Sugar ABC transporter, transmembrane component; blr3391 (BBta_3987): Sugar ABC transporter, transmembrane component; COG0673 (BBta_3988): Predicted dehydrogenases and related proteins; COG3828 (BBta_3989): hypothetical protein; blr3394 (BBta_3990): Transcriptional regulator, LacI family.

Biological process: Sugar utilization
Regulator family: LacI
Regulator locus tag: BBta_3990
Regulog: blr3394 - Rhizobiales
